SFM1 (SGD:S000005547)
GO-CAM causal activity model. Organism: Saccharomyces cerevisiae S288C.

Annotated activities:
- SFM1 acts in positive regulation of translational fidelity [mutant phenotype: PMID 26801560]
- SFM1 has protein-arginine omega-N monomethyltransferase activity [direct assay: PMID 22650761]
Other statements:
- SFM1 has no recorded location [no data found: GO_REF:0000015]